# Uncharacterized protein YjdJ (yjdJ, b4127, UniProt P39274)

Organism: Escherichia coli K-12 MG1655
General function: N-acetyltransferase activity

## Gene Ontology
Function: N-acetyltransferase activity